CARHSP1 (calcium regulated heat stable protein 1, 24kDa)
Signalling relations curated in SPIKE. Organism: Homo sapiens.

- Interacts with: STC2 (IP) [PMID 16169070]